Stk40 (MGI:MGI:1921428)
GO-CAM causal activity model. Organism: Mus musculus.

Annotated activities:
- Stk40 acts causally upstream of or within multicellular organism growth [PMID 23293024]
- Stk40 acts causally upstream of or within glycogen metabolic process [PMID 23293024]
- Stk40 acts causally upstream of or within regulation of gene expression [PMID 23293024]
- Stk40 acts causally upstream of or within respiratory system process [PMID 23293024]
- Stk40 acts causally upstream of or within regulation of MAPK cascade [PMID 23293024]
- Stk40 acts causally upstream of or within negative regulation of apoptotic process [PMID 23293024]
- Stk40 acts causally upstream of or within lung development [PMID 23293024]
- Stk40 acts causally upstream of or within lung alveolus development [PMID 23293024]
- Stk40 acts causally upstream of or within lung morphogenesis [PMID 23293024]
- Stk40 has protein binding; input Rcn2 [PMID 23293024]